Ethanol (part 7 of 12)
Rattus norvegicus, Comparative Toxicogenomics Database, MeSH D000431

- BDMC-A inhibits the reaction [Sunflower Oil analog promotes the reaction [Ethanol results in increased expression of TIMP2 protein]] (PMID 20465419)
- Betulinic Acid inhibits the reaction [Ethanol results in increased expression of TIMP2 protein] (PMID 21172400)
- betulin inhibits the reaction [Ethanol results in increased expression of TIMP2 protein] (PMID 21172400)
- Ethanol promotes the reaction [Sunflower Oil analog results in increased expression of TIMP2 protein] (PMID 20465419)
- Sunflower Oil analog promotes the reaction [Ethanol results in increased expression of TIMP2 protein] (PMID 20465419)
- [Fish Oils co-treated with Ethanol] results in increased expression of TLE5 mRNA (PMID 17347304)
- [cyclohexyl carbamic acid 3'-carbamoylbiphenyl-3-yl ester co-treated with Ethanol] results in increased expression of TLR4 mRNA (PMID 30098312)
- Plant Extracts inhibits the reaction [Ethanol results in increased expression of TLR4 protein] (PMID 22525864)
- platycodin D inhibits the reaction [Ethanol results in increased expression of TLR4 mRNA] (PMID 28852734)
- Scopoletin inhibits the reaction [Ethanol results in increased expression of TLR4 mRNA] (PMID 26115886)
- Silymarin inhibits the reaction [Ethanol results in increased expression of TLR4 mRNA] (PMID 26115886)
- [Fish Oils co-treated with Ethanol] results in increased expression of TMEM171 mRNA (PMID 17347304)
- Hesperidin inhibits the reaction [Ethanol results in increased expression of TNC protein] (PMID 30368987)
- 1,3,7,9-tetramethyluric acid inhibits the reaction [[Dietary Fats co-treated with Ethanol co-treated with Carbon Tetrachloride] results in increased expression of TNF protein] (PMID 35872049)
- [2,4-dichlorophenoxyacetic acid isooctyl ester results in increased abundance of 2,4-Dichlorophenoxyacetic Acid] promotes the reaction [Ethanol results in increased expression of TNF mRNA] (PMID 36085217)
- 8-(4-methoxyphenyl)-4-oxo-4,6,7,8-tetrahydroimidazo(2,1-c)(1,2,4)triazine-3-carbohydrazide inhibits the reaction [Ethanol results in increased expression of TNF protein] (PMID 22063920)
- acetovanillone inhibits the reaction [Ethanol results in increased expression of TNF protein] (PMID 26522475)
- allyl sulfide inhibits the reaction [Ethanol results in increased expression of TNF mRNA] (PMID 20116195)
- Arbutin inhibits the reaction [Ethanol results in increased expression of TNF protein] (PMID 34346143)
- Artesunate inhibits the reaction [Ethanol results in increased expression of TNF protein] (PMID 27474069)
- beta-patchoulene analog inhibits the reaction [Ethanol results in increased expression of TNF protein] (PMID 29339218)
- Cannabinoids inhibits the reaction [Ethanol results in increased expression of TNF protein] (PMID 36453646)
- caraway oil inhibits the reaction [Ethanol results in increased expression of TNF] (PMID 25859307)
- carvacrol inhibits the reaction [Ethanol results in increased expression of TNF protein] (PMID 37499997)
- Carvedilol inhibits the reaction [Ethanol results in increased expression of TNF mRNA] (PMID 22413959)
- Carvedilol inhibits the reaction [Ethanol results in increased expression of TNF protein] (PMID 22413959)
- chebulagic acid inhibits the reaction [Ethanol results in increased expression of TNF protein] (PMID 28963034)
- Clofibrate inhibits the reaction [[Ethanol co-treated with Fish Oils] results in increased expression of TNF protein] (PMID 15016835)
- Colchicine inhibits the reaction [Ethanol results in increased expression of TNF protein] (PMID 22446813)
- crocin inhibits the reaction [Ethanol results in decreased expression of TNF protein] (PMID 25637687)
- Curcumin inhibits the reaction [Ethanol results in increased expression of TNF mRNA] (PMID 17887948)
- cyclohexyl carbamic acid 3'-carbamoylbiphenyl-3-yl ester inhibits the reaction [Ethanol results in increased expression of TNF mRNA] (PMID 30098312)
- diallyl disulfide inhibits the reaction [Ethanol results in increased expression of TNF protein] (PMID 24972622)
- dichlorido-zinc(II)-4-(2-(5-methoxybenzylideneamino)ethyl)piperazin-1-iumphenolate inhibits the reaction [Ethanol affects the expression of TNF protein] (PMID 22178775)
- [Dietary Fats co-treated with Ethanol co-treated with Carbon Tetrachloride] results in increased expression of TNF protein (PMID 35872049)
- dioscin inhibits the reaction [Ethanol results in increased expression of TNF mRNA] (PMID 24146112)
- Drugs, Chinese Herbal inhibits the reaction [Ethanol results in increased expression of TNF protein] (PMID 22446813)
- [Ethanol co-treated with Fish Oils] results in increased expression of TNF protein (PMID 15016835)
- [Ethanol co-treated with Lipopolysaccharides] results in increased expression of TNF mRNA (PMID 15318101)
- [Ethanol co-treated with Lipopolysaccharides] results in increased expression of TNF protein (PMID 15318101)
- Ethanol inhibits the reaction [Lipopolysaccharides results in increased secretion of TNF protein] (PMID 10231168)
- Ethanol promotes the reaction [[2,4-dichlorophenoxyacetic acid isooctyl ester results in increased abundance of 2,4-Dichlorophenoxyacetic Acid] which results in increased expression of TNF mRNA] (PMID 36085217)
- Ethanol promotes the reaction [Lipopolysaccharides results in increased expression of TNF mRNA] (PMID 20052772)
- Ethanol promotes the reaction [[manganese chloride results in increased abundance of Manganese] which results in increased expression of TNF protein] (PMID 33314588)
- Ethanol promotes the reaction [[[Oxygen deficiency co-treated with Blood Glucose deficiency] co-treated with [Oxygen co-treated with Blood Glucose]] results in increased expression of TNF mRNA] (PMID 26747958)
- Ethanol promotes the reaction [[[Oxygen deficiency co-treated with Blood Glucose deficiency] co-treated with [Oxygen co-treated with Blood Glucose]] results in increased expression of TNF protein] (PMID 26747958)
- Famotidine inhibits the reaction [Ethanol results in increased expression of TNF protein] (PMID 27474069)
- Famotidine inhibits the reaction [Ethanol results in increased secretion of TNF protein] (PMID 17603938)
- Fomepizole inhibits the reaction [Ethanol results in increased expression of TNF mRNA] (PMID 20116195)
- gamma-Aminobutyric Acid inhibits the reaction [Ethanol results in increased expression of TNF protein] (PMID 28456544)
- Genistein inhibits the reaction [Ethanol results in increased expression of TNF protein] (PMID 23274713)
- Hemin inhibits the reaction [[[[Oxygen deficiency co-treated with Blood Glucose deficiency] co-treated with [Oxygen co-treated with Blood Glucose]] co-treated with Ethanol] results in increased expression of TNF mRNA] (PMID 26747958)
- Hemin inhibits the reaction [[[[Oxygen deficiency co-treated with Blood Glucose deficiency] co-treated with [Oxygen co-treated with Blood Glucose]] co-treated with Ethanol] results in increased expression of TNF protein] (PMID 26747958)
- homoorientin inhibits the reaction [Ethanol results in increased expression of TNF protein] (PMID 22446813)
- honokiol inhibits the reaction [Ethanol results in increased expression of TNF protein] (PMID 19371623)
- Lansoprazole inhibits the reaction [Ethanol results in increased expression of TNF protein] (PMID 29339218)
- lipostabil inhibits the reaction [Ethanol results in increased expression of TNF mRNA] (PMID 17887948)
- myricetin inhibits the reaction [Ethanol results in increased expression of TNF protein] (PMID 35156864)
- nymphayol inhibits the reaction [Ethanol results in increased expression of TNF protein] (PMID 25289771)
- Omeprazole inhibits the reaction [Ethanol results in decreased expression of TNF protein] (PMID 25637687)
- Omeprazole inhibits the reaction [Ethanol results in increased expression of TNF protein] (PMID 38341112)
- [[[[Oxygen deficiency co-treated with Blood Glucose deficiency] co-treated with [Oxygen co-treated with Blood Glucose]] co-treated with Ethanol] co-treated with zinc protoporphyrin] results in increased expression of TNF mRNA (PMID 26747958)
- [[[[Oxygen deficiency co-treated with Blood Glucose deficiency] co-treated with [Oxygen co-treated with Blood Glucose]] co-treated with Ethanol] co-treated with zinc protoporphyrin] results in increased expression of TNF protein (PMID 26747958)
- [[[Oxygen deficiency co-treated with Blood Glucose deficiency] co-treated with [Oxygen co-treated with Blood Glucose]] co-treated with Ethanol] results in increased expression of TNF mRNA (PMID 26747958)
- [[[Oxygen deficiency co-treated with Blood Glucose deficiency] co-treated with [Oxygen co-treated with Blood Glucose]] co-treated with Ethanol] results in increased expression of TNF protein (PMID 26747958)
- patchouli alcohol inhibits the reaction [Ethanol results in increased expression of TNF protein] (PMID 25168850)
- perillyl alcohol inhibits the reaction [Ethanol results in increased expression of TNF protein] (PMID 20923693)
- Pioglitazone inhibits the reaction [[Ethanol co-treated with Lipopolysaccharides] results in increased expression of TNF mRNA] (PMID 15318101)
- Pioglitazone inhibits the reaction [[Ethanol co-treated with Lipopolysaccharides] results in increased expression of TNF protein] (PMID 15318101)
- Plant Extracts inhibits the reaction [Ethanol results in increased expression of TNF protein] (PMID 22525864)
- platycodin D inhibits the reaction [Ethanol results in increased expression of TNF protein] (PMID 28852734)
- Resveratrol inhibits the reaction [Ethanol results in increased expression of TNF] (PMID 23422878)
- salvianolic acid B inhibits the reaction [Ethanol results in increased expression of TNF protein] (PMID 24769256, 27989594)
- Scopoletin inhibits the reaction [Ethanol results in increased expression of TNF mRNA] (PMID 26115886)
- Scopoletin inhibits the reaction [Ethanol results in increased expression of TNF protein] (PMID 26115886)
- Silymarin inhibits the reaction [Ethanol results in increased expression of TNF mRNA] (PMID 26115886)
- Silymarin inhibits the reaction [Ethanol results in increased expression of TNF protein] (PMID 26115886, 34346143)
- thymoquinone inhibits the reaction [Ethanol results in increased expression of TNF protein] (PMID 29085585)
- Tramadol promotes the reaction [Ethanol results in increased expression of TNF protein] (PMID 33645892)
- wuji wan formula inhibits the reaction [Ethanol results in increased expression of TNF mRNA] (PMID 38341112)
- wuji wan formula inhibits the reaction [Ethanol results in increased expression of TNF protein] (PMID 38341112)
- [Zinc binds to Curcumin] inhibits the reaction [Ethanol results in increased expression of TNF mRNA] (PMID 22465177)
- Ethanol promotes the reaction [lead acetate results in decreased expression of TNFRSF11B protein] (PMID 23376407)
- Ethanol promotes the reaction [lead acetate results in increased expression of TNFSF11 protein] (PMID 23376407)
- [Ethanol co-treated with pyrazole co-treated with Carbon Tetrachloride] results in increased expression of TNFSF9 mRNA (PMID 16610055)
- Ethanol promotes the reaction [Tramadol results in increased expression of TNNI3 protein] (PMID 33645892)
- Tramadol promotes the reaction [Ethanol results in increased expression of TNNI3 protein] (PMID 33645892)
- [2,4-dichlorophenoxyacetic acid isooctyl ester results in increased abundance of 2,4-Dichlorophenoxyacetic Acid] promotes the reaction [Ethanol results in increased expression of TP53 mRNA] (PMID 36085217)
- [Ethanol co-treated with Cyanamide] results in increased expression of TP53 mRNA (PMID 12003908)
- Ethanol promotes the reaction [[2,4-dichlorophenoxyacetic acid isooctyl ester results in increased abundance of 2,4-Dichlorophenoxyacetic Acid] which results in increased expression of TP53 mRNA] (PMID 36085217)
- Ethanol promotes the reaction [Diethylhexyl Phthalate results in increased expression of TP53 mRNA] (PMID 28115068)
- Ethanol promotes the reaction [[manganese chloride results in increased abundance of Manganese] which results in increased expression of TP53 protein] (PMID 30844427, 33314588)
- salvianolic acid B inhibits the reaction [Ethanol results in increased acetylation of TP53 protein] (PMID 24769256)
- [Ethanol co-treated with pyrazole co-treated with Carbon Tetrachloride] results in decreased expression of TRAF2 mRNA (PMID 16610055)
- platycodin D inhibits the reaction [Ethanol results in increased expression of TRAF6 mRNA] (PMID 28852734)
- [Ethanol co-treated with pyrazole co-treated with Carbon Tetrachloride] results in increased expression of TRAIP mRNA (PMID 16610055)
- allyl sulfide promotes the reaction [Ethanol results in increased expression of TRIB3 mRNA] (PMID 20116195)
- Fomepizole inhibits the reaction [Ethanol results in increased expression of TRIB3 mRNA] (PMID 20116195)
- dioscin inhibits the reaction [Ethanol results in increased expression of TRP53 protein] (PMID 24146112)
- TRPV4 protein results in increased susceptibility to Ethanol (PMID 18234883)
- 6-chloro-2,3,4,9-tetrahydro-1H-carbazole-1-carboxamide inhibits the reaction [Resveratrol inhibits the reaction [Ethanol results in increased expression of UCP2 mRNA]] (PMID 32087266)
- 6-chloro-2,3,4,9-tetrahydro-1H-carbazole-1-carboxamide inhibits the reaction [Resveratrol inhibits the reaction [Ethanol results in increased expression of UCP2 protein]] (PMID 32087266)
- N-(4-(1-benzoylpiperidin-4-yl)butyl)-3-(pyridin-3-yl)acrylamide inhibits the reaction [Resveratrol inhibits the reaction [Ethanol results in increased expression of UCP2 protein]] (PMID 32087266)
- Nicotinamide Mononucleotide inhibits the reaction [Ethanol results in increased expression of UCP2 protein] (PMID 32087266)
- [Oleic Acid co-treated with Palmitic Acid co-treated with Ethanol] results in decreased expression of UCP2 protein (PMID 26854922)
- Resveratrol inhibits the reaction [Ethanol results in increased expression of UCP2 mRNA] (PMID 32087266)
- Resveratrol inhibits the reaction [Ethanol results in increased expression of UCP2 protein] (PMID 32087266)
- SRT1720 inhibits the reaction [Ethanol results in increased expression of UCP2 mRNA] (PMID 32087266)
- SRT1720 inhibits the reaction [Ethanol results in increased expression of UCP2 protein] (PMID 32087266)
- dorsomorphin inhibits the reaction [Ethanol results in decreased phosphorylation of ULK1 protein] (PMID 23448468)
- [Fish Oils co-treated with Ethanol] results in increased expression of UQCC2 mRNA (PMID 17347304)
- chebulagic acid inhibits the reaction [Ethanol results in decreased expression of VEGFA protein] (PMID 28963034)
- [Dronabinol co-treated with Ethanol] results in decreased expression of VIM mRNA (PMID 17618662)
- Tramadol promotes the reaction [Ethanol results in increased expression of VIM protein] (PMID 33645892)
- [Fish Oils co-treated with Ethanol] results in increased expression of VPS26A mRNA (PMID 17347304)
- Ethanol affects the reaction [Dietary Fats affects the expression of WT1 protein] (PMID 31811911)
- myricetin inhibits the reaction [Ethanol results in increased activity of XDH protein] (PMID 35156864)
- ipsapirone inhibits the reaction [Ethanol results in decreased expression of XIAP mRNA] (PMID 16687129)
- [Fish Oils co-treated with Ethanol] results in increased expression of XRCC5 mRNA (PMID 17347304)
- [Dronabinol co-treated with Ethanol] results in increased expression of ZC3H13 mRNA (PMID 17618662)

Effects on cell and tissue processes:
- Ethanol results in increased acetaldehyde biosynthetic process, in Prostate (PMID 17299812)
- Ethanol results in increased actin filament polymerization, in Adipocytes (PMID 16105861)
- Ethanol results in decreased activation of protein kinase B activity, in Placenta (PMID 31226463)
- apple polyphenol extract inhibits the reaction [Ethanol affects adult feeding behavior] (PMID 32360496)
- Ethanol affects adult feeding behavior (PMID 32360496)
- Ethanol results in decreased adult feeding behavior (PMID 34547370)
- Ethanol results in increased adult locomotory behavior (PMID 34662589)
- caraway oil inhibits the reaction [Ethanol results in increased alkaline phosphatase activity], in Serum (PMID 25859307)
- Ethanol results in increased alkaline phosphatase activity, in Serum (PMID 29085585)
- Ethanol results in increased alkaline phosphatase activity, in Chondrocytes, Cells, Cultured (PMID 34565211)
- thymoquinone inhibits the reaction [Ethanol results in increased alkaline phosphatase activity], in Serum (PMID 29085585)
- Ethanol affects amide metabolic process, in Serum (PMID 38341112)
- [Ethanol affects amide metabolic process] which results in increased abundance of allantoic acid, in Serum (PMID 38341112)
- wuji wan formula inhibits the reaction [[Ethanol affects amide metabolic process] which results in increased abundance of allantoic acid], in Serum (PMID 38341112)
- Ethanol affects amino-acid betaine metabolic process, in Serum (PMID 38341112)
- [Ethanol affects amino-acid betaine metabolic process] which results in increased abundance of Betaine, in Serum (PMID 38341112)
- wuji wan formula inhibits the reaction [[Ethanol affects amino-acid betaine metabolic process] which results in increased abundance of Betaine], in Serum (PMID 38341112)
- Ethanol affects amino acid biosynthetic process, in Testis (PMID 26109895)
- Ethanol affects amino acid metabolic process, in Serum (PMID 38341112)
- [Ethanol affects amino acid metabolic process] which results in decreased abundance of Tryptophan, in Serum (PMID 38341112)
- [Ethanol affects amino acid metabolic process] which results in increased abundance of Citrulline, in Serum (PMID 38341112)
- [Ethanol affects amino acid metabolic process] which results in increased abundance of Histidine, in Serum (PMID 38341112)
- [Ethanol affects amino acid metabolic process] which results in increased abundance of Methionine, in Serum (PMID 38341112)
- [Ethanol affects amino acid metabolic process] which results in increased abundance of Norleucine, in Serum (PMID 38341112)
- wuji wan formula inhibits the reaction [[Ethanol affects amino acid metabolic process] which results in decreased abundance of Tryptophan], in Serum (PMID 38341112)
- wuji wan formula inhibits the reaction [[Ethanol affects amino acid metabolic process] which results in increased abundance of Citrulline], in Serum (PMID 38341112)
- wuji wan formula inhibits the reaction [[Ethanol affects amino acid metabolic process] which results in increased abundance of Histidine], in Serum (PMID 38341112)
- wuji wan formula inhibits the reaction [[Ethanol affects amino acid metabolic process] which results in increased abundance of Methionine], in Serum (PMID 38341112)
- wuji wan formula inhibits the reaction [[Ethanol affects amino acid metabolic process] which results in increased abundance of Norleucine], in Serum (PMID 38341112)
- Ethanol results in increased apoptotic chromosome condensation, in Cancellous Bone, Cell Nucleus (PMID 37024064)
- crocin inhibits the reaction [Ethanol results in increased apoptotic DNA fragmentation], in Stomach, Mucous Membrane (PMID 25637687)
- Ethanol results in increased apoptotic DNA fragmentation, in Stomach, Mucous Membrane (PMID 25637687)
- Ethanol results in increased apoptotic DNA fragmentation, in Cerebral Cortex, Neurons, Cells, Cultured (PMID 14598302)
- Omeprazole inhibits the reaction [Ethanol results in increased apoptotic DNA fragmentation], in Stomach, Mucous Membrane (PMID 25637687)
- 2,6-difluoro-N-(1-(4-hydroxy-2-(trifluoromethyl)benzyl)-1H-pyrazol-3-yl)benzamide inhibits the reaction [Ethanol results in increased apoptotic process], in Liver, Cell Line (PMID 26033013)
- 2-aminoethyl diphenylborinate inhibits the reaction [Ethanol results in increased apoptotic process], in Liver, Cell Line (PMID 26033013)
- Acetylcysteine inhibits the reaction [Ethanol results in increased apoptotic process], in Cerebral Cortex, Neurons, Cells, Cultured (PMID 14598302)
- corosolic acid inhibits the reaction [Ethanol results in increased apoptotic process], in Liver, Cell Line (PMID 26033013)
- diallyl disulfide inhibits the reaction [Ethanol results in increased apoptotic process], in Gastric Mucosa (PMID 24972622)
- [Ethanol co-treated with Nicotine] results in increased apoptotic process, in Dentate Gyrus (PMID 12218695)
- Ethanol results in decreased apoptotic process, in Fetus, Bone and Bones (PMID 27338645)
- Ethanol results in increased apoptotic process, in Cerebellum, Interneurons, Cells, Cultured (PMID 15146544)
- Ethanol results in increased apoptotic process, in Cerebral Cortex, Neurons, Cells, Cultured (PMID 14598302, 16237857)
- Ethanol results in increased apoptotic process, in Cerebellum, Neurons, Cells, Cultured (PMID 16237857)
- Ethanol results in increased apoptotic process, in Dentate Gyrus (PMID 12218695)
- Ethanol results in increased apoptotic process, in Hepatocytes, Cells, Cultured (PMID 9637713)
- Ethanol results in increased apoptotic process, in Liver (PMID 24769256)
- Ethanol results in increased apoptotic process, in Liver, Cell Line (PMID 26033013)
- Ethanol results in increased apoptotic process, in Gastric Mucosa (PMID 24972622)
- Ethanol results in increased apoptotic process, in Cerebellum (PMID 12700235)
- Ethanol results in increased apoptotic process, in Prostate, Epithelial Cells (PMID 17299812)
- Lanthanoid Series Elements inhibits the reaction [Ethanol results in increased apoptotic process], in Liver, Cell Line (PMID 26033013)
- Nicotine inhibits the reaction [Ethanol results in increased apoptotic process], in Cerebral Cortex, Neurons, Cells, Cultured (PMID 16237857)
- Nicotine inhibits the reaction [Ethanol results in increased apoptotic process], in Cerebellum, Neurons, Cells, Cultured (PMID 16237857)
- ORAI1 protein affects the reaction [Ethanol results in increased apoptotic process], in Liver, Cell Line (PMID 26033013)
- pycnogenols inhibits the reaction [Ethanol results in increased apoptotic process], in Cerebellum, Cells, Cultured (PMID 15146544)
- salvianolic acid B inhibits the reaction [Ethanol results in increased apoptotic process], in Liver (PMID 24769256)
- STIM1 protein affects the reaction [Ethanol results in increased apoptotic process], in Liver, Cell Line (PMID 26033013)
- Ursodeoxycholic Acid inhibits the reaction [Ethanol results in increased apoptotic process], in Hepatocytes, Cells, Cultured (PMID 9637713)
- Vitamin E inhibits the reaction [Ethanol results in increased apoptotic process], in Cerebellum, Interneurons, Cells, Cultured (PMID 15146544)
- Ethanol results in decreased articular cartilage development, in Cartilage, Articular (PMID 29617878)
- Ethanol results in decreased astrocyte development, in Embryo, Mammalian, Telencephalon (PMID 16770775)
- Ethanol results in decreased ATP biosynthetic process, in Liver, Cell Line (PMID 29704510)
- STIM1 protein affects the reaction [Ethanol results in decreased ATP biosynthetic process], in Liver, Cell Line (PMID 29704510)
- 3-methyladenine inhibits the reaction [Ethanol results in increased autophagosome assembly], in Myocytes, Cardiac, Cell Line (PMID 23448468)
- dorsomorphin inhibits the reaction [Ethanol results in increased autophagosome assembly], in Myocytes, Cardiac, Cell Line (PMID 23448468)
- Ethanol results in increased autophagosome assembly, in Myocytes, Cardiac, Cell Line (PMID 23448468)
- ULK1 protein affects the reaction [Ethanol results in increased autophagosome assembly], in Myocytes, Cardiac, Cell Line (PMID 23448468)
- Ethanol affects bile acid metabolic process, in Fetus, Serum (PMID 34217791)
- Ethanol affects bile acid metabolic process, in Serum (PMID 34217791)
- [Ethanol affects bile acid metabolic process] which results in increased abundance of Bile Acids and Salts, in Fetus, Serum (PMID 34217791)
- [Ethanol affects bile acid metabolic process] which results in increased abundance of Bile Acids and Salts, in Serum (PMID 34217791)
- Ethanol results in decreased bone development, in Fetus, Bone and Bones (PMID 27338645)
- Ethanol results in decreased bone development, in Fetus, Femur (PMID 31887396)
- Ethanol results in decreased bone development, in Femur (PMID 31887396)
- Ethanol results in decreased bone development, in Growth Plate (PMID 31887396)
- Enalapril inhibits the reaction [[Ethanol results in decreased ossification] which results in increased bone mineralization], in Bone Marrow, Stem Cells (PMID 31887396)
- Enalapril inhibits the reaction [Ethanol results in increased bone mineralization], in Bone Marrow, Stem Cells (PMID 31887396)
- [Ethanol results in decreased ossification] which results in increased bone mineralization, in Bone Marrow, Stem Cells (PMID 31887396)
- Ethanol results in increased bone mineralization, in Bone Marrow, Stem Cells (PMID 31887396)
- Ethanol affects calcium ion homeostasis, in Liver, Cell Line (PMID 29704510)
- STIM1 protein affects the reaction [Ethanol affects calcium ion homeostasis], in Liver, Cell Line (PMID 29704510)
- Ethanol results in increased cardiac muscle hypertrophy, in Heart (PMID 25598224)
- Ethanol results in increased cardiac muscle hypertrophy, in Myocytes, Cardiac (PMID 33645892)
- Ethanol affects cartilage development, in Knee Joint (PMID 36174738)
- Ethanol affects cartilage development, in Elbow Joint (PMID 36174738)
- 3-methyladenine inhibits the reaction [Ethanol results in increased cell death], in Myocytes, Cardiac, Cell Line (PMID 23448468)
- dorsomorphin inhibits the reaction [Ethanol results in increased cell death], in Myocytes, Cardiac, Cell Line (PMID 23448468)
- Ethanol results in increased cell death, in Stomach, Epithelial Cells (PMID 22257724)
- Ethanol results in increased cell death, in Liver, Cell Line (PMID 29704510)
- Ethanol results in increased cell death, in Myocytes, Cardiac, Cell Line (PMID 23448468)
- Ethanol results in increased cell death, in Liver, Cell Line, Tumor (PMID 28119953)
- [Quercetin co-treated with Polylactic Acid-Polyglycolic Acid Copolymer] inhibits the reaction [Ethanol results in increased cell death], in Stomach, Epithelial Cells (PMID 22257724)
- ULK1 protein affects the reaction [Ethanol results in increased cell death], in Myocytes, Cardiac, Cell Line (PMID 23448468)
- Ethanol affects cell development, in Hippocampus (PMID 35227807)
- Ethanol affects cell development, in Dentate Gyrus (PMID 35227807)
- Acetylcysteine inhibits the reaction [Ethanol results in decreased cell growth], in Liver, Cell Line (PMID 29704510)
- Ethanol results in decreased cell growth, in Liver, Cell Line (PMID 29704510)
- STIM1 protein affects the reaction [Ethanol results in decreased cell growth], in Liver, Cell Line (PMID 29704510)
- 2,6-difluoro-N-(1-(4-hydroxy-2-(trifluoromethyl)benzyl)-1H-pyrazol-3-yl)benzamide inhibits the reaction [Ethanol results in decreased cell population proliferation], in Liver, Cell Line (PMID 26033013)
- 2-aminoethyl diphenylborinate inhibits the reaction [Ethanol results in decreased cell population proliferation], in Liver, Cell Line (PMID 26033013)
- alpha-Tocopherol inhibits the reaction [Ethanol results in increased cell population proliferation], in Colon (PMID 12544013)
- corosolic acid inhibits the reaction [Ethanol results in decreased cell population proliferation], in Liver, Cell Line (PMID 26033013)
- [Ethanol co-treated with Nicotine] results in decreased cell population proliferation, in Dentate Gyrus (PMID 12218695)
- Ethanol results in decreased cell population proliferation, in Dentate Gyrus (PMID 12218695)
- Ethanol results in decreased cell population proliferation, in Liver, Cell Line (PMID 26033013, 29704510)
- Ethanol results in decreased cell population proliferation, in Embryo, Mammalian, Telencephalon, Ependymoglial Cells (PMID 16770775)
- Ethanol results in decreased cell population proliferation, in Embryo, Mammalian, Telencephalon (PMID 16770775)
- [Ethanol results in decreased susceptibility to INS1 protein] which results in decreased cell population proliferation, in Cerebellum, Neurons, Cells, Cultured (PMID 12700235)
- Ethanol results in increased cell population proliferation, in Colon (PMID 12544013)
- Ethanol results in increased cell population proliferation, in Osteoblasts, Cells, Cultured (PMID 17582586)
- Ethanol results in increased cell population proliferation, in Chondrocytes, Cells, Cultured (PMID 34565211)
- Lanthanoid Series Elements inhibits the reaction [Ethanol results in decreased cell population proliferation], in Liver, Cell Line (PMID 26033013)
- ORAI1 protein affects the reaction [Ethanol results in decreased cell population proliferation], in Liver, Cell Line (PMID 26033013)
- STIM1 protein affects the reaction [Ethanol results in decreased cell population proliferation], in Liver, Cell Line (PMID 26033013)
